Pathway: capsule polysaccharide biosynthesis
Organism: Escherichia coli

Class: Capsule biogenesis

Member: UDP-glucose 6-dehydrogenase, gene kfiD, UniProt Q47329, EC 1.1.1.22
  UDP-alpha-D-glucose + 2 NAD(+) + H2O = UDP-alpha-D-glucuronate + 2 NADH + 3 H(+) [RHEA:23596]
  Function: Catalyzes the formation of UDP-glucuronic acid which is required for K5 capsule synthesis.
